MNXR185943: reaction in the MetaNetX namespace

Reaction: UDP + a 1,2-diacyl-3-O-[alpha-D-galactopyranosyl-(1->2)-alpha-D-glucopyranosyl]-sn-glycerol + H(+) = UDP-alpha-D-galactose + 1,2-Diacyl-3-O-(alpha-D-glucopyranosyl)-sn-glycerol
Mass and charge balanced.
Compounds:
- UDP (MNXM1102128; chebi:58223), C9H11N2O12P2, charge -3, SMILES O=C1C=CN([C@@H]2O[C@H](COP(=O)([O-])OP(=O)([O-])[O-])[C@@H](O)[C@H]2O)C(=O)N1
- a 1,2-diacyl-3-O-[alpha-D-galactopyranosyl-(1->2)-alpha-D-glucopyranosyl]-sn-glycerol (MNXM149050; chebi:136769), C17H26O15*2, charge 0, SMILES [*]C(=O)OC[C@H](CO[C@H]1O[C@H](CO)[C@@H](O)[C@H](O)[C@H]1O[C@H]1O[C@H](CO)[C@H](O)[C@H](O)[C@H]1O)OC([*])=O
- H(+) (MNXM1; mnx:PROTON), H, charge 1, SMILES [H+]
- UDP-alpha-D-galactose (MNXM1104754; chebi:66914), C15H22N2O17P2, charge -2, SMILES O=C1C=CN([C@@H]2O[C@H](COP(=O)([O-])OP(=O)([O-])O[C@H]3O[C@H](CO)[C@H](O)[C@H](O)[C@H]3O)[C@@H](O)[C@H]2O)C(=O)N1
- 1,2-Diacyl-3-O-(alpha-D-glucopyranosyl)-sn-glycerol (MNXM738738; seedM:cpd12864), C11H16O10*2, charge 0, SMILES [*]C(=O)OC[C@H](CO[C@H]1O[C@H](CO)[C@@H](O)[C@H](O)[C@H]1O)OC([*])=O

The same reaction in each source database:
- ModelSEED rxn44800: 1,2-Diacyl-3-O-(alpha-D-glucopyranosyl)-sn-glycerol + UDP-D-galactopyranose = UDP + 12-DAG-alpha-D-GAL-alpha-D-Glc
